Pathway figure: Ferroptosis in hematological malignant tumors
Paper: Ferroptosis in hematological malignant tumors. Yong Liu, et al. Front Oncol. 2023;13:1127526. PMC10149970, F1

Caption: Altered iron metabolism in leukemia includes dysregulation of the ferroportin-hepcidin regulatory axis. (A) Typhaneoside treatment of AML cells resulted in ferroptosis in AML cells by activating AMPK signaling, accompanied by ferritin degradation and ROS accumulation. (B, C) RSL3 and erastin treatment of ALL and DLBCLs resulted in ferroptosis, accompanied by increased lipid peroxidation, which was inhibited by antioxidant and DFO. (D), Expression of SLC7A11 in CLL cells was down-regulated, and the system xc- transporter cystine ability was decreased, leading to the increase of intracellular ROS and the promotion of cell ferroptosis. (E), p53 inhibits System xc- and promotes ferroptosis in Eμ-Myc lymphoma cells, while the deletion of TP53 gene accelerates the formation of Eμ-Myc lymphoma model. (F), Artesunate can induce ferroptosis in Burkitt lymphoma cells by activating ATF4-CHOP-CHAC1 pathway and degrading GSH.
